GRK1 (G protein-coupled receptor kinase 1)
Bos taurus, PhosphoSitePlus regulatory sites

Protein type: EC 2.7.11.14; KINASE; Kinase, protein; Protein kinase, AGC; Protein kinase, Ser/Thr (non-receptor)
UniProt: P28327

Modified sites with a known effect (4):
- S5 phosphorylation: ___MDFGsLETVVAN | function: enzymatic activity, induced | note: in vitro | PMID 18339619
- T8 phosphorylation: MDFGSLEtVVANSAF | function: enzymatic activity, induced | note: in vitro | PMID 18339619
- S488 phosphorylation: IQDVGAFsTVKGVAF | function: molecular association, regulation; enzymatic activity, inhibited | protein binding: PTN (disrupted) | PMID 7797516
- T489 phosphorylation: QDVGAFStVKGVAFE | function: molecular association, regulation; enzymatic activity, inhibited | protein binding: PTN (disrupted) | PMID 7797516
